MNXR147740: N-Acyl-D-glucosamine 2-epimerase

Reaction: N-Acyl-D-mannosamine = N-acyl-D-glucosamine
Not balanced or not checked.
Compounds:
- N-Acyl-D-mannosamine (MNXM731943; seedM:cpd11714), C7H12NO6*, charge 0, SMILES [*]C(=O)N[C@@H]1C(O)O[C@H](CO)[C@@H](O)[C@@H]1O
- N-acyl-D-glucosamine (MNXM737380; chebi:63120), C7H12NO6*, charge 0, SMILES [*]C(=O)N[C@H]1C(O)O[C@H](CO)[C@@H](O)[C@@H]1O
EC numbers: 5.1.3.8 (N-acylglucosamine 2-epimerase)

The same reaction in each source database:
- ModelSEED rxn06208 (N-Acyl-D-glucosamine 2-epimerase; R02652): N-Acyl-D-glucosamine = N-Acyl-D-mannosamine
